Serine-palmitoyltransferase (SPTLC1, SPTLC3) complex
Homo sapiens, CORUM

Serine-palmitoyltransferase (SPT) catalyzes the rate-limiting step of the de novo synthesis of sphingolipids. SPTLC3 overexpression increases SPT activity 2- to 3-fold. SPTLC3 can be considered as an isoform of SPTLC2.

Synonyms: LCB1-SPTLC2L complex; SPT complex
Functions: palmitoyltransferase complex; endoplasmic reticulum; palmitoyltransferase activity; sphingolipid biosynthetic process
Cell line: Hek293 cells; HepG2 cells
Purification: affinity technology
Reference: PMID 17023427

Subunits (2):
- SPTLC1 (serine palmitoyltransferase long chain base subunit 1): Serine palmitoyltransferase 1
- SPTLC3 (serine palmitoyltransferase long chain base subunit 3): Serine palmitoyltransferase 3
